4-amino-4-deoxy-alpha-L-arabinose undecaprenyl phosphate biosynthesis in Escherichia coli (strain K12 / MC4100 / BW2952)

Class: Glycolipid biosynthesis

Sub-pathway: 4-amino-4-deoxy-alpha-L-arabinose undecaprenyl phosphate from UDP-4-deoxy-4-formamido-beta-L-arabinose and undecaprenyl phosphate
Step 1 of 2: Undecaprenyl-phosphate 4-deoxy-4-formamido-L-arabinose transferase, gene arnC (BWG_2027), UniProt C4ZU96, EC 2.4.2.53
  UDP-4-deoxy-4-formamido-beta-L-arabinose + di-trans,octa-cis-undecaprenyl phosphate = 4-deoxy-4-formamido-alpha-L-arabinopyranosyl di-trans,octa-cis-undecaprenyl phosphate + UDP [RHEA:27722]
  Location: Cell inner membrane; Multi-pass membrane protein
  Evidence for the pathway: by sequence model
